1',2'-Dihydrochlorobactene (cpd14639) in ModelSEED biochemistry

formula C40H54, charge 0, mass 534.0; SMILES CC(/C=C/C=C(C)/C=C/C=C(\C)CCCC(C)C)=C\C=C\C=C(C)\C=C\C=C(C)\C=C\c1c(C)ccc(C)c1C; InChIKey QEIVSWXZEWDIPZ-IQAIWTHGSA-N

KEGG C15910

Formed in:
- gamma-Carotene + H2 => 4 H+ + 1',2'-Dihydrochlorobactene (rxn07373)
- gamma-Carotene => 2 H+ + 1',2'-Dihydrochlorobactene (rxn15688)